Fc Epsilon Receptor I Signaling in Mast Cells
Source: PathBank, through Pathway Commons. Organism: Homo sapiens.
The pairs below are inferred automatically from reactions and complexes. Any citations are for those, not for the pair itself.

Relations between its molecules:
Found in complexes with one another: FCER1A, FCER1G, MS4A2.
Found in complexes with one another: MAP2K1, MAP2K2 [PMID 17979178, 24639526].
Found in complexes with one another: PIK3CA, PIK3R1 [PMID 10372961, 10508235, 11114738, 13678960, 14681455, 15689573 and 7 more].

Genes (7): FCER1A, FCER1G, MAP2K1, MAP2K2, MS4A2, PIK3CA, PIK3R1